Organism: Streptococcus gordonii (strain Challis / ATCC 35105 / BCRC 15272 / CH1 / DL1 / V288)

Sub-pathway: D-ribose 5-phosphate from D-ribulose 5-phosphate (non-oxidative stage)
Step 1 of 1: Ribose-5-phosphate isomerase A, gene rpiA (SGO_1265), UniProt A8AXN9, EC 5.3.1.6
  aldehydo-D-ribose 5-phosphate = D-ribulose 5-phosphate [RHEA:14657]
  Evidence for the pathway: by sequence model

Pathway: pentose phosphate pathway (carbohydrate degradation) in Streptococcus gordonii (strain Challis / ATCC 35105 / BCRC 15272 / CH1 / DL1 / V288).
